a (2E)-icos-2-enoyl-[acp domain within a fatty acid synthase] (cpd48785) in ModelSEED biochemistry

formula C34H62N3O9PR2S, charge 0; SMILES *[NH2+][C@@H](COP(=O)([O-])OCC(C)(C)[C@@H](O)C(=O)NCCC(=O)NCCSC(=O)/C=C/CCCCCCCCCCCCCCCCC)C(*)=O

MetaCyc Icos-2-enoyl-TYPE-I-FAS-ACPs

Formed in:
- NADP + an icosanoyl-[acp domain within a fatty acid synthase] <=> NADPH + H+ + a (2E)-icos-2-enoyl-[acp domain within a fatty acid synthase] (rxn57501)
- a (3R)-3-hydroxyicosanoyl-[acp domain within a fatty acid synthase] <=> H2O + a (2E)-icos-2-enoyl-[acp domain within a fatty acid synthase] (rxn58115)